Regulon: CelR regulon
Organism: Streptococcus dysgalactiae subsp. equisimilis GGS_124
Source: RegPrecise 3
Regulator type: Transcription factor
Regulation mode: repressor
Size: 5 genes in 1 operons
Method: comparative genomics reconstruction; positions are relative to the first gene's start codon
Biological process: Cellobiose utilization
Effector: CelB, cellobiose-specific PTS component EIIB; HPr, phosphocarrier protein
Regulator family: BglG
Regulator locus tag: SDEG_1400
Regulog: CelR - Streptococcaceae

Regulated operons:
- celB-celR-celA-PF06570-celD. Site: TTGCCGTAGTGCTAAGGAAA at -83 (score 5.5). Genes: celB (SDEG_1401): Cellobiose-specific PTS, component EIIB; celR (SDEG_1400): Cellobiose utilization transcriptional regulator CelR, BglG family; celA (SDEG_1399): Cellobiose-specific PTS, component EIIA; PF06570 (SDEG_1398): Hypothetical membrane protein, PF06570 family; celD (SDEG_1397): Cellobiose-specific PTS, component EIIC.
